Regulator: N-[4-[(2-amino-3-chloro-4-pyridinyl)oxy]-3-fluorophenyl]-4-ethoxy-1-(4-fluorophenyl)-2-oxo-3-pyridinecarboxamide
Type: chemical
Organism: Homo sapiens
Identifier: CHEBI:91409

Targets:
- N-[4-[(2-amino-3-chloro-4-pyridinyl)oxy]-3-fluorophenyl]-4-ethoxy-1-(4-fluorophenyl)-2-oxo-3-pyridinecarboxamide (chemical) down-regulates AXL by chemical inhibition. Other
- N-[4-[(2-amino-3-chloro-4-pyridinyl)oxy]-3-fluorophenyl]-4-ethoxy-1-(4-fluorophenyl)-2-oxo-3-pyridinecarboxamide (chemical) down-regulates MET by chemical inhibition. Other
- N-[4-[(2-amino-3-chloro-4-pyridinyl)oxy]-3-fluorophenyl]-4-ethoxy-1-(4-fluorophenyl)-2-oxo-3-pyridinecarboxamide (chemical) down-regulates MST1R by chemical inhibition. Other
- N-[4-[(2-amino-3-chloro-4-pyridinyl)oxy]-3-fluorophenyl]-4-ethoxy-1-(4-fluorophenyl)-2-oxo-3-pyridinecarboxamide (chemical) down-regulates TYRO3 by chemical inhibition. Other